MNXR205314: reaction in the MetaNetX namespace

Reaction: TetraHCA (MNXM733813) [side 1] = TetraHCA (MNXM733813) [side 2]
Mass and charge balanced. Transport between compartments.
Compounds:
- TetraHCA (MNXM733813; hmdb:HMDB0062534), C27H46O6, charge 0, SMILES CC(CCC(O)C(C)C(=O)O)C1CCC2C3C(O)CC4CC(O)CCC4(C)C3CC(O)C12C

The same reaction in each source database:
- VMH HMR_1752: TetraHCA [mitochondrion] => TetraHCA [cytosol]
